Eif2ak4 (MGI:MGI:1353427)
GO-CAM causal activity model. Organism: Mus musculus.

Annotated activities:
- Eif2ak4 acts causally upstream of or within endoplasmic reticulum unfolded protein response [PMID 16176978]
- Eif2ak4 acts causally upstream of or within regulation of translational initiation in response to stress [PMID 15937339]
- Eif2ak4 acts causally upstream of or within cellular response to starvation [PMID 15937339]
- Eif2ak4 acts causally upstream of or within negative regulation of translation [PMID 16176978]
Other statements:
- PR:000044810 (located in intracellular anatomical structure (part of oocyte)) [PMID 18996085]